Model for signal processing in the ER

Organism: Plasmodium falciparum 3D7
Source: Malaria Parasite Metabolic Pathways (MPMP)

Category: Physiology > Intracellular traffic

Proteins in the map:
- PM V (EC 3.4.23.-): PF3D7_1323500 (PEXEL protease plasmepsin V)
- SEC11 (EC 3.4.21.89): PF3D7_1331300 (signal peptidase complex catalytic subunit SEC11)
- SEC61 alpha: PF3D7_1346100 (protein transport protein SEC61 subunit alpha)
- Sec62: PF3D7_1438100 (secretory complex protein 62)
- Sec63: PF3D7_1318800 (translocation protein SEC63)
- SPC1 (EC 3.4.21.89): PF3D7_1433600 (signal peptidase complex subunit spc1, putative)
- SPC25: PF3D7_1345900 (kinetochore protein SPC25, putative)
- SPC3 (EC 3.4.21.89): PF3D7_0904400 (signal peptidase complex subunit 3, putative)
